Relations of Homo sapiens MYL4 in Comparative Toxicogenomics Database, through Pathway Commons
This database curates links between chemicals and genes. Its gene-to-gene pairs are inferred by rule, often only because both genes are linked to the same chemical, so the cited papers may not show a direct effect.

MYL4 has its expression controlled by BMP4 [PMID 34480604]; EGF [PMID 34480604]; FGF1 [PMID 34480604]; FGF9 [PMID 34480604]; HGF [PMID 34480604]; INHBA [PMID 34480604]; WNT3A [PMID 34480604].
MYL4 is affected by 5-fluorouracil [PMID 24737281]; Arsenic [PMID 25304211]; Arsenic Trioxide [PMID 20458559]; CGP 52608 [PMID 28238834]; CHIR 99021 [PMID 34480604]; L-ascorbic acid [PMID 34480604]; L-ascorbic acid 2-phosphate [PMID 34480604]; N(alpha)-methyl-L-tryptophan [PMID 31054353]; XAV939 [PMID 34480604]; aflatoxin B1 [PMID 27153756]; amiodarone [PMID 19774075]; arotinoid acid [PMID 34480604]; azoxystrobin [PMID 33512557]; benzo[a]pyrene [PMID 27901495]; bis(2-ethylhexyl) phthalate [PMID 31163220]; bisphenol A [PMID 31830493, 37567409]; capsaicin [PMID 33512557]; carbamazepine [PMID 25979313]; clothianidin [PMID 31626844]; cortisol [PMID 34480604]; cytarabine [PMID 21198554]; deguelin [PMID 33512557]; doxorubicin [PMID 29385562, 29803840]; isotretinoin [PMID 20436886]; paracetamol [PMID 26690555].
MYL4 is affected by picoxystrobin [PMID 33512557]; sunitinib [PMID 31533062]; tebufenpyrad [PMID 33512557]; thifluzamide [PMID 33512557]; triclosan [PMID 30510588]; valproic acid [PMID 23179753, 25979313, 27188386].
MYL4 is in a complex with RORA.